Immune Evasion Mechanisms Associated with the PD-1/PD-L1 Signaling Pathway (Song et al., 2019)
Transcriptome Related to Avoiding Immune Destruction in Nasopharyngeal Cancer in Indonesian Patients Using Next-Generation Sequencing. Risky Hiskia Poluan, et al. Asian Pac J Cancer Prev. 2020 Sep;21(9):2593-2601. PMC7779461, Figure 6

Immune Evasion Mechanisms Associated with the PD-1/PD-L1 Signaling Pathway (Song et al., 2019). PD-1 is expressed on the surface of T cells that are activated by downstream T cell receptor signaling (TCR), with the important function of checking points in regulating the T-cell mediated immune response. PD-1 provides a signal inhibition to regulate T-cell activation after binding to the PD-L1 ligand because the Jak/STAT (□) pathway is up-regulated. The interaction between the extracellular domain PD-1 and PD-L1 induces changes in the conformation of PD-1 that produce phosphorylation of the cytoplasmic ITIM and ITSM, which then recruits Src Homology Region 2-Containing Protein Tyrosine Phosphatase-2 (SHP-2) and SHP-1. After SHP-1/2 is recruited, the interaction dephosphorylates protein - ζ associated protein 70 (ZAP70) protein as a downstream member of the TCR signaling pathway and thereby inhibits the phosphatidylinositol-3- kinase/Akt (PI3K/Akt) pathway, RAS/MEK/Erk, and protein kinase Cθ - (PKC-θ). Finally, the inhibitory pathway mediated by PD-1 is closely related to decreased T-cell proliferation and decreased IL-2 production, and promotes T-cell apoptosis, which causes T-cell fatigue (Song et al., 2019).
